Relations between molecules in a Homo sapiens pathway from INOH.
These relations were computed from reaction records, so a cited paper may support only one of the underlying steps. Where INOH names a whole class, such as kinases, every member is listed, tested or not.

- CHUK changes the state of NFKBIA [PMID 7479976, 7739562, 7796813, 7878466, 8550590, 8601309 and 145 more].
- IKBKB changes the state of NFKBIA [PMID 7479976, 7739562, 7796813, 7878466, 8550590, 8601309 and 151 more]; NFKBIB [PMID 9135156, 9315679, 9346485, 9721103, 9914500, 10593898 and 14 more].
- IKBKG changes the state of NFKBIA [PMID 7739562, 7878466, 8601309, 9135156, 9150141, 9252186 and 31 more].
- CHUK controls phosphorylation of NFKBIA [PMID 7479976, 7739562, 7796813, 7878466, 8550590, 8601309 and 138 more]; NFKBIB [PMID 8657102, 9135156, 9252186, 9315679, 9689078, 9721103 and 15 more]; NFKBIE [PMID 9135156, 9315679, 9721103, 9914500, 10593898, 11973130 and 7 more].
- IKBKB controls phosphorylation of NFKBIA [PMID 7479976, 7739562, 7796813, 7878466, 8550590, 8601309 and 144 more]; NFKBIB [PMID 9135156, 9315679, 9346485, 9721103, 9914500, 10593898 and 14 more]; NFKBIE [PMID 9135156, 9315679, 9721103, 9914500, 10593898, 11973130 and 7 more].
- IKBKG controls phosphorylation of NFKBIA [PMID 7739562, 7878466, 8601309, 9135156, 9150141, 9252186 and 25 more]; NFKBIB [PMID 9135156, 9315679, 9721103, 9914500, 10593898, 10723127 and 12 more]; NFKBIE [PMID 9135156, 9315679, 9721103, 9914500, 10593898, 11973130 and 7 more].
- Found in complexes with one another: NFKB1, NFKBIA, RELA [PMID 9135156, 9556555, 9738011, 9751059, 11973130, 12620219 and 6 more].
- Found in complexes with one another: NFKB1, NFKBIB, RELA [PMID 9135156, 11973130, 12620219, 14743216, 15653317].
- Found in complexes with one another: NFKB1, NFKBIE, RELA [PMID 9135156, 11973130, 12620219, 14743216, 15653317].
- Found in complexes with one another: CHUK, IKBKB, IKBKG [PMID 9346485, 9751059, 9751060, 10893415, 11057907, 11971985 and 10 more].

Genes (8): CHUK, IKBKB, IKBKG, NFKB1, NFKBIA, NFKBIB, NFKBIE, RELA

Pathway: IKK-NF-kappaB cascade ( B cell receptor signaling )